small nucleolar RNA SNORD49
KEGG ortholog K26304
Symbol: SNORD49, U49

[Genes in model organisms]
- Homo sapiens (human): SNORD49A, SNORD49B
- Mus musculus (house mouse): Snord49b, Snord49a
- Drosophila melanogaster (fruit fly): Dmel_CR32910, Dmel_CR32911
- Arabidopsis thaliana (thale cress): AT2G04965, AT2G06855, U49.1
- Rattus norvegicus (rat): Snord49b, Snord49a
